Organism: Homo sapiens
Category: Metabolite Pathway / Metabolic

Summary:
Phosphatidylethanolamines (PE) are a class of phospholipids that incorporate a phosphoric acid headgroup into a diacylglycerol backbone. They are the second most abundant phospholipid in eukaryotic cell membranes, and contrary to phosphatidylcholine, it is concentrated with phosphatidylserine in the cell membrane's inner leaflet. In Homo sapiens, there exist two phosphatidylethanolamine biosynthesis pathways. In the visualization, all enzymes that are dark green in colour are membrane-localized. The first pathway synthesizes phosphatidylethanolamine from ethanolamine via the Kennedy pathway. First, the cytosol-localized enzyme choline/ethanolamine kinase catalyzes the conversion of choline into phosphocholine. Second, choline-phosphate cytidylyltransferase, localized to the endoplasmic reticulum membrane, catalyzes the conversion of phosphocholine to CDP-choline. Last, choline/ethanolaminephosphotransferase catalyzes phosphatidylcholine biosynthesis from CDP-choline. It requires either magnesium or manganese ions as cofactors. Phosphatidylethanolamine is also synthesized from phosphatidylserine at the mitochondrial inner membrane by phosphatidylserine decarboxylase. Phosphatidylserine, itself, is synthesized using a base-exchange reaction with phosphatidylcholine. This reaction is catalyzed by phosphatidylserine synthase which is located in the endoplasmic reticulum membrane.

Proteins:
Phosphatidylserine synthase 1 (PTDSS1, P48651); Phosphatidylserine decarboxylase proenzyme (PISD, Q9UG56); Ethanolamine-phosphate cytidylyltransferase (PCYT2, Q99447); Choline/ethanolaminephosphotransferase 1 (CEPT1, Q9Y6K0); Choline kinase alpha (CHKA, P35790)

Metabolites:
Adenosine diphosphate; Adenosine triphosphate; CDP-Ethanolamine; Carbon dioxide; Choline; Cytidine monophosphate; Cytidine triphosphate; DG(11M5/9M5/0:0); Ethanolamine; Hydrogen Ion; L-Serine; O-Phosphoethanolamine; PC(11M5/9M5); PE(11M5/9M5); PS(11M5/9M5); Pyrophosphate

Reactions and transport:
1. PC(11M5/9M5) + L-Serine => PS(11M5/9M5) + Choline; catalysed by Phosphatidylserine synthase 1 (PTDSS1); EC 2.7.8.-
2. PS(11M5/9M5) => Carbon dioxide + PE(11M5/9M5); catalysed by Phosphatidylserine decarboxylase proenzyme (PISD)
3. Ethanolamine + Adenosine triphosphate => Adenosine diphosphate + Hydrogen Ion + O-Phosphoethanolamine; catalysed by Choline kinase alpha (CHKA); EC 2.7.1.82
4. Cytidine triphosphate + O-Phosphoethanolamine => CDP-Ethanolamine + Pyrophosphate; catalysed by Ethanolamine-phosphate cytidylyltransferase (PCYT2); EC 2.7.7.14
5. CDP-Ethanolamine + DG(11M5/9M5/0:0) => Cytidine monophosphate + PE(11M5/9M5); catalysed by Choline/ethanolaminephosphotransferase 1 (CEPT1)

Linked pathways:
Phosphatidylcholine Biosynthesis via PC(11M5/9M5)

References:
PMID 22791820, PMID 10893425, PMID 19915674, PMID 1618328, PMID 16554811, PMID 15489334, PMID 9083101, PMID 14702039

Pathway: Phosphatidylethanolamine Biosynthesis PE(11M5/9M5) (SMP0030384, PW031266)